Pathway: pyruvate fermentation to lactate
Organism: Deinococcus radiodurans (strain ATCC 13939 / DSM 20539 / JCM 16871 / CCUG 27074 / LMG 4051 / NBRC 15346 / NCIMB 9279 / VKM B-1422 / R1)

Class: Fermentation

Sub-pathway: (S)-lactate from pyruvate
Step 1 of 1: L-lactate dehydrogenase, gene ldh (DR_2364), UniProt P50933, EC 1.1.1.27
  (S)-lactate + NAD(+) = pyruvate + NADH + H(+) [RHEA:23444] PMID:17936781
  Regulation: Allosterically activated by fructose 1,6-bisphosphate (FBP).
  Location: Cytoplasm
  Function: Catalyzes the conversion of lactate to pyruvate.
  Evidence for the pathway: by sequence model
